# PFKFB2 (6-phosphofructo-2-kinase/fructose-2,6-biphosphatase 2)

Organism: Homo sapiens
Source: PhosphoSitePlus regulatory sites

Modified sites with a known effect (2):
- S32 phosphorylation: EKKCSWAsYMTNSPT | domain 6PF2K | function: molecular association, regulation; enzymatic activity, inhibited; intracellular localization | process: transcription, altered | protein binding: FBPase 2 (induced) | PMID 22214556; 24566088; 24634222
- S483 phosphorylation: IRRPRNYsVGSRPLK | function: molecular association, regulation | protein binding: 14-3-3 beta (induced) | PMID 12853467

Protein type: Carbohydrate Metabolism - fructose and mannose; EC 2.7.1.105; EC 3.1.3.46; Kinase, other; Motility/polarity/chemotaxis; Phosphatase (non-protein)
UniProt: O60825
